Organism: Homo sapiens
Source: UniProt tissue, tissue

Members (2):
- BCAS1, BCAS4

Category: Most breast cancer cell lines